sterol:steryl ester interconversion

Organism: Saccharomyces cerevisiae S288C
Source: YeastCyc 27.5

Identifier: PWY-7424
Pathway class: Metabolic Clusters; Sterol Biosynthesis
Linked pathways: ergosterol -> ergosterol biosynthesis I; lanosterol -> lanosterol biosynthesis
Evidence: experimental
References: PMID 10998572, 19111628, 3307928, 18258205, 11111085, 16916618, 11741946, 15155725, 11786267, 8650549, 8798656, 10672016, 11489845, 15713625, 16835446

Summary:
Sterols are essential lipids which exist in free and esterified forms in all eukaryotic cells. Only the free amphiphilic sterols are incorporated into membranes whereas steryl esters are of hydrophobic nature ([PMID 16916618]) and accumulate in lipid droplets (LD) which serve as storage bodies for neutral lipids in Saccharomyces cells (reviewed in [PMID 10998572]). Although steryl ester biosynthesis and lipid body formation appear as important but not essential processes in yeast ([PMID 11741946]) a strict control is exercised to maintain the required amount of free sterols ([PMID 19111628, 3307928]).

Consequently, steryl ester storage and mobilization is considered significant in sterol homeostasis for the biosynthesis and distribution of the various sterols in yeast such as lanosterol (see lanosterol biosynthesis), zymosterol (see zymosterol biosynthesis) and the main sterol ergosterol (see ergosterol biosynthesis I) ([PMID 18258205, 19111628, 11111085]). A lack of steryl esters in a quadruple mutant deficient in triacylglycerol synthases (DGA1, LRO1) and ARE1 and 2, the acyl-CoA:sterol acyltransferases in yeast, strongly interfered with the squalene epoxidase ERG1, located upstream of the ergosterol biosynthetic route causing reduced incorporation of ergosterol into yeast plasma membranes ([PMID 15155725]).

An interesting phenomenon has been observed when yeast grows under heme-limiting/anaerobic conditions. Various pairs of isoenzymes involved in the sterol:steryl ester interconversion pathway, such as the steryl ester hydrolases YEH1 and YEH2 and the acyl-CoA:sterol acyltransferases ARE1 and ARE2 behave differently in terms of enzyme and transcriptional activity which may explain the existence of seemingly redundant proteins. 

Under heme-deficient conditions YEH1 was identified as the only steryl ester hydrolase being active under these conditions ([PMID 15713625]). The data also indicate a transcriptional control of YEH1 through ROX3, a component of the complex that regulates RNA polymerase II [PMID 16835446]. In addition, under conditions of heme-deficiency the acyl-CoA:sterol acyltransferase (ASAT) ARE1 is transcriptionally up-regulated which is regulated by ROX1p in the ARE1 promoter region. Hence, ARE1p is the hypoxic form of the ASAT's which is induced by heme depletion. On the other side ARE2p is the normoxic form of the ASAT's which is induced under aerobic conditions [PMID 11786267]. Moreover, ARE1 and ARE2 contribute differentially to the steryl ester formation in the sterol biosynthetic pathway with ARE2p predominantly esterifying ergosterol and ARE1p carrying out the esterification of sterol precursors of the pathway such as zymosterol and lanosterol ([PMID 8650549, 8798656, 10672016, 11489845]). Overall a differentially regulated activity of both the steryl ester hydrolases and the ASAT's by the heme status of the cell highlights the adaptability of the pathway and individual impact of the isoenzymes under varying conditions.

Reaction steps:
1. ergosterol + oleoyl-CoA => ergosteryl oleate + coenzyme A (EC 2.3.1.26; RXN-15134)
   enzyme: ergosterol O-oleoyltransferase, encoded by ARE2 (YNR019W); inhibited by dup 128, terbinafine, CI 976; evidence: experimental, PMID 11489845, 8650549, 8798656, 10672016, 11786267
   enzyme: ergosterol O-oleoyltransferase, encoded by ARE1 (YCR048W); inhibited by dup 128, terbinafine, CI 976; evidence: experimental, PMID 8650549, 8798656, 10672016, 11489845
   follows step 2
2. ergosteryl oleate + H2O => ergosterol + oleate + H+ (EC 3.1.1.13; RXN-15135)
   enzyme: steryl ester hydrolase, encoded by YEH2 (YLR020C); evidence: experimental, PMID 15713625, 15632184
   enzyme: steryl ester hydrolase, encoded by YEH1 (YLL012W); evidence: experimental, PMID 15713625, 16835446
   enzyme: steryl ester hydrolase, encoded by TGL1 (YKL140W); inhibited by O-perylenebutylmethylphosphonic-acid-p-nitrophenyl ester; evidence: experimental, PMID 15922657, 15713625
3. lanosterol + oleoyl-CoA => lanosteryl oleate + coenzyme A (EC 2.3.1.26; RXN-15132)
   enzyme: lanosterol O-oleoyltransferase, encoded by ARE2 (YNR019W); inhibited by terbinafine, CI 976, dup 128; evidence: experimental, PMID 8650549, 8798656, 10672016, 11489845, 11786267
   enzyme: slanoterol O-oleoyltransferase, encoded by ARE1 (YCR048W); inhibited by dup 128, terbinafine, CI 976; evidence: experimental, PMID 8650549, 8798656, 10672016, 11489845
   follows step 4
4. lanosteryl oleate + H2O => lanosterol + oleate + H+ (EC 3.1.1.13; RXN-15133)
   enzyme: steryl ester hydrolase, encoded by YEH2 (YLR020C); evidence: experimental, PMID 15713625, 15632184
   enzyme: steryl ester hydrolase, encoded by YEH1 (YLL012W); evidence: experimental, PMID 15713625, 16835446
   enzyme: steryl ester hydrolase, encoded by TGL1 (YKL140W); inhibited by O-perylenebutylmethylphosphonic-acid-p-nitrophenyl ester; evidence: experimental, PMID 15922657, 15713625

Genes (5): ARE2, ARE1, YEH2, YEH1, TGL1
